mequinol
organism not stated, Comparative Toxicogenomics Database, MeSH C009760

Interactions in context:
- TYR protein results in increased oxidation of mequinol (PMID 19944085)
